Regulon: CueR regulon
Organism: Azospirillum sp. B510
Source: RegPrecise 3
Regulator type: Transcription factor
Regulation mode: activator (repressor)
Size: 2 genes in 1 operons
Method: comparative genomics reconstruction; positions are relative to the first gene's start codon
Biological process: Copper resistance
Effector: Copper ion, (Cu+)
Regulator family: MerR
Regulator locus tag: AZL_a03860
Regulog: CueR - Rhodospirillales

Regulated operons:
- copA-cueR. Site: ACCTTCCAGCGGCTGGAAGCC at -62 (score 4.9). Genes: copA (AZL_a03850): Copper-translocating P-type ATPase (EC 3.6.3.4); cueR (AZL_a03860): Copper-responsive transcriptional regulator, MerR family.
